MNXR112838: R09414

Reaction: aflatoxin B1 triol (MNXM10359) = aflatoxin B1 C(8)-monoaldehyde (MNXM9522)
Not balanced or not checked.
Compounds:
- aflatoxin B1 triol (MNXM10359; chebi:53108), C17H18O8, charge 0, SMILES COC1=C2C3=C(C(=O)CC3)C(=O)OC2=C(C(CO)C(O)CO)C(O)=C1
- aflatoxin B1 C(8)-monoaldehyde (MNXM9522; chebi:233588), C17H15O8, charge -1, SMILES COC1=C2C3=C(C(=O)CC3)C(=O)OC2=C(C(CO)C(O)C=O)C([O-])=C1

The same reaction in each source database:
- KEGG R09414: 1,2,3,4-Tetrahydro-alpha,7-dihydroxy-beta-(hydroxymethyl)-9-methoxy-3,4-dioxocyclopenta[c][1]benzopyran-6-propanal <=> 6-[2,3-Dihydroxy-1-(hydroxymethyl)propyl]-1,2-dihydro-7-hydroxy-9-methoxy-cyclopenta[c][1]benzopyran-3,4-dione
- ModelSEED rxn16251 (R09414): 2 H+ + 1,2,3,4-Tetrahydro-alpha,7-dihydroxy-beta-(hydroxymethyl)-9-methoxy-3,4-dioxocyclopenta[c][1]benzopyran-6-propanal = 6-[2,3-Dihydroxy-1-(hydroxymethyl)propyl]-1,2-dihydro-7-hydroxy-9-methoxy-cyclopenta[c][1]benzopyran-3,4-dione
- VMH HMR_7026: 2 h + 1,2,3,4-Tetrahydro-Alpha,7-Dihydroxy-Beta-(Hydroxymethyl)-9-Methoxy-3,4-Dioxocyclopenta[C][1]Benzopyran-6-Propanal => 6-[2,3-Dihydroxy-1-(Hydroxymethyl)Propyl]-1,2-Dihydro-7-Hydroxy-9-Methoxy-Cyclopenta[C][1]Benzopyran-3,4-Dione
